PBX2 (pre-B-cell leukemia homeobox 2)
Signalling relations curated in SPIKE. Organism: Homo sapiens.

Upstream: ATM regulates (effect not stated) PBX2 by phosphorylation [Matsuoka 2007, PMID 17525332]
Interacts with: PBX1 [PMID 9482739]; COPS6 (IP) [PMID 14667819, 16189514]; RPL4 (IP) [PMID 14667819, 16189514]; BAIAP2 (IP) [PMID 14667819, 16713569]; BLOC1S1 (Y2H) [PMID 14667819, 17145710]; DCTN3 (IP) [PMID 14667819, 16713569]; SMYD3 (IP) [PMID 14667819, 16189514]; MTREX (Y2H) [PMID 17145710]; ELP1 (Y2H) [PMID 14667819, 17145710]; MCRS1 (IP) [PMID 14667819, 16189514]; PKNOX1 [PMID 9482739]; MLKL (IP) [PMID 14667819, 16189514]; RPS6KC1 (Y2H) [PMID 14667819]; CCDC88B (Y2H) [PMID 17145710]; ZDHHC7 (Y2H) [PMID 14667819, 17145710]; NUP62 (IP) [PMID 14667819, 16189514]; HOXA9 (IP) [PMID 16189514]